Pathway figure: Biochemical, Cell Biological, Pathological, and Therapeutic Aspects of Krabbe Disease
Paper: Biochemical, Cell Biological, Pathological, and Therapeutic Aspects of Krabbe Disease. Je-Seong Won, et al. J Neurosci Res. ;94(11):990-1006. PMC5812347, Figure 2
Candidate Homo sapiens genes, from OCR of the figure and alias matching: GALC, IGF1, TLR2

Caption: PSY is a byproduct of metabolism of galactosylceramide (GalCer), one of major glycosphingolipids of myelin. Therefore, expression of GalCer synthesizing enzyme UDP-galactose ceramide galactosyl transferase (CGT) leading to production of GalCer is tightly linked to PSY synthesis and thus PSY-induced OL toxicity under GALC deficient conditions. In OL progenitor cells (OPCs) the expression level of CGT is low but its expression is upregulated during the differentiation into immature and mature OLs. Therefore, psychosine may accumulate in OLs during the late stages of differentiation and resulting in failure of myelin formation. In addition, myelin turnover process may result in further accumulation of PSY in survived mature OLs and thus ultimately lead to loss of OLs and demyelination. Based on the critical role of PSY accumulation in the disease processes, numerous therapeutic approaches have been proposed and tested to reduce the PSY load. These includes pharmacological inhibition of PSY synthesis (L-cycloserine), enzyme replacement therapy, gene and stem cell therapies. Recent studies also described the idea of stabilizing the misfolded GALC enzyme in KD by pharmacological chaperone and tested in cell culture studies. The loss of OLs may induce neuroinflammation via activation of innate immune responses mediated by TLR2 and at the same time, the induced neuroinflammation may be amplified by PSY released from degenerated OLs. In addition to brain resident cells, such as astrocytes and microglia, the infiltrating peripheral immune cells, such as macrophages and lymphocytes, are also involved in PSY-induced mechanisms of neuroinflammatory, oxidative, and nitrosative stress pathway. In addition, these secondary disease processes may involve other disease processes, such as endothelial vascular complications and neuronal/axonal loss and thus neuro-muscular dysfunction. Therefore, drugs targeting to decrease the PSY load and neuroinflammation (e.g. NSAID, sPLA2 inhibitors) and antioxidants (NAC and vitamin D) could be potential alternative therapy or combination therapy with other approaches, such as enzyme replacement therapy, gene therapy, and stem cell therapy.
